EC 3.4.24.43: atroxase

Reaction catalysed:
- Cleavage of 5-His-|-Leu-6, 9-Ser-|-His-10, 10-His-|-Leu-11, 14-Ala-|-Leu-15 and 16-Tyr-|-Leu-17 in insulin B chain
Comments:
- A nonhemorrhagic endopeptidase from the venom of the western diamondback rattlesnake (Crotalus atrox).
- Cleaves fibrinogen.
- Belongs to peptidase family M12B.
Class: Hydrolases (EC 3.-.-.-) > Acting on peptide bonds (peptidases) (EC 3.4.-.-) > Metalloendopeptidases (EC 3.4.24.-)
Cofactors recorded on its proteins: Zn(2+) (1)

Swiss-Prot proteins (1 in 1 organisms):
- Crotalus atrox (Western diamondback rattlesnake): Q91401
